Text mining of the figure suggests these Homo sapiens genes: CARD14, TRAF6, BCL10, MALT1, IL24, CXCL2, CXCL1, CCL20, SAA1

Caption: Inflammatory loops in the EIME of psoriasis. (A) The inflammatory loop of IL-17 in psoriasis. TRAF6-dependent activation of danger signals (signal 1: such as TLR pathways) induces the production of psoriasis mediator from keratinocytes. Subsequent activation of the IL-23/IL-17 axis in DC–T cell interaction gives rise to the production of IL-17 (signal 2) that drives further activation of keratinocytes. CARD14 associates with ACT1 and TRAF6 and is involved in IL-17 signaling. Activated MALT1 degrades A20 and suppresses its regulatory roles for ubiquitin signaling. (B) The inflammatory loop of IL-36 and IκBζ in psoriasis. IL-36R is an IL-1R family receptor and its signaling pathway is expected to be TRAF6-dependent. The activation of an IL-36 pathway by the ligation of IL-36 to its receptor triggers the expression of IκBζ. It promotes the transcriptional expression of itself, as well as that of a series of psoriasis mediators inducing the production of IL-17 from immune cells. IL-36 from keratinocytes binds to IL-36R in keratinocytes and other cells, such as DCs and fibroblasts, and drives the loop of IL-36 pathway. Transcriptional regulation by IκBζ is in part mediated by histone methylation. Itaconate inhibits the protein induction of IκBζ and ameliorates psoriatic inflammation. AP-1, activator protein 1; BCL10, B-cell lymphoma/leukemia 10; CARD, caspase recruitment domain-containing protein; CXCL, CXC chemokine ligand; CCL, CC chemokine ligand; DC, dendritic cell; MALT1, mucosa associated lymphoid tissue lymphoma translocation gene 1; NF-κB, nuclear factor κB; SAA, serum amyloid A; TLR, Toll-like receptor; TRAF6, tumor necrosis factor receptor associated factor 6.
Paper: Immune Control by TRAF6-Mediated Pathways of Epithelial Cells in the EIME (Epithelial Immune Microenvironment). Teruki Dainichi, et al. Front Immunol. 2019;10:1107. PMC6532024, F3
Pathway figure: Inflammatory loops in the EIME of psoriasis
